Olfr134 (MGI:MGI:2177517)
GO-CAM causal activity model. Organism: Mus musculus.

Annotated activities:
- Or2n1 acts causally upstream of or within sensory perception of smell [PMID 14611657]
- Or2n1 acts causally upstream of or within G protein-coupled receptor signaling pathway [PMID 14611657]
- Or2n1 has olfactory receptor activity [PMID 14611657]
Other statements:
- Or2n1 (located in membrane) [PMID 14611657]